Text mining of the figure suggests these Homo sapiens genes: RAF1, RUNX2, WNT5A, FZD4

Caption: Protein interaction network of 21D1 cell‐derived‐MBRs. STRING protein interaction network for proteins differentially enriched in 21D1‐cell‐derived MBRs based on pair‐wise comparison of MBRs proteome relative to MDCK cell‐derived MBRs. Significantly enriched central terms/pathways/networks are shown in addition to proteins associated with each node
Paper: Oncogenic H‐Ras Reprograms Madin‐Darby Canine Kidney (MDCK) Cell‐Derived Midbody Remnant Proteome Following Epithelial‐Mesenchymal Transition. Adnan Shafiq, et al. Proteomics. 2025 Oct 01;26(2-3). PMC12976838, F4
Pathway figure: Protein interaction network of 21D1 cell‐derived‐MBRs
